Riboflavin biosynthesis in Azorhizobium caulinodans (strain ATCC 43989 / DSM 5975 / JCM 20966 / LMG 6465 / NBRC 14845 / NCIMB 13405 / ORS 571)

Class: Cofactor biosynthesis

Sub-pathway: riboflavin from 2-hydroxy-3-oxobutyl phosphate and 5-amino-6-(D-ribitylamino)uracil
Step 1 of 2: 6,7-dimethyl-8-ribityllumazine synthase, gene ribH (AZC_1265), UniProt A8I0J5, EC 2.5.1.78
  (2S)-2-hydroxy-3-oxobutyl phosphate + 5-amino-6-(D-ribitylamino)uracil = 6,7-dimethyl-8-(1-D-ribityl)lumazine + phosphate + 2 H2O + H(+) [RHEA:26152]
  Evidence for the pathway: by sequence model
